Stress results in elevated catecholamine release in the prefrontal cortex
Inhibition of protein kinase C signaling protects prefrontal cortex dendritic spines and cognition from the effects of chronic stress. Avis Brennan Hains, et al. Proc Natl Acad Sci U S A. 2009 Oct 20;106(42):17957-17962. PMC2742406, F1

Stress results in elevated catecholamine release in the prefrontal cortex. Increased noradrenergic signaling activates the PI-PKC cascade via Gq-coupled α1-AR. RGS4 and diacylglycerol kinase, including DGKH, inhibit this pathway. Genetic studies indicate that RGS4 and DGKH are compromised in schizophrenia and bipolar disorder, which would lead to overactivation of PKC signaling. Lead (Pb++) mimics Ca2+, a necessary cofactor for the activation of PKC. Thus, PKC is likely dysregulated in stress-related disorders such as PTSD as well as in lead poisoning, bipolar disorder, and schizophrenia. PKC dysregulation may be related to pathology and symptomology as overactive PKC leads to prefrontal cognitive deficits in primates and rodents and spine loss in vitro. CHEL inhibits PKC isoforms activated by this cascade by blocking the phorbol ester binding site.

Automatic matches of the figure's words to Homo sapiens gene names (unchecked): PRKCE, RGS4, SMR3B, DGKH, PRKCB, PLCD4, PLCZ1, PRKCI, PLCB1, PRKCD, PRKCG, PRKD3, PLCB3, PLCE1, PRKCQ, PRKCZ, PRKCA, PLCG1, PLCG2, PLCD1, PRKCH, PLCB2, PLCB4, PLCD3
